One subsystem of Published model iRS1563, a genome-scale metabolic model of Zea mays: 6 reactions and 31 genes.
The model file names no subsystems; reactions are grouped by the subsystem or pathway that their identifiers have in BiGG, VMH, KEGG or MetaCyc, so a group may be only a fragment of its pathway.

1. gamma-Amino-gamma-cyanobutanoate aminohydrolase
   2 H2O + gamma-Amino-gamma-cyanobutanoate -> NH3 + DL-Glutamate  (cytoplasm)
   Genes: LOC100274265 [GRMZM2G181505]

2. gamma-Glutamyl-beta-aminopropiononitrile amidohydrolase
   DL-Glutamate + 3-Cyano-L-alanine -> H2O + CO2 + gamma-Glutamyl-beta-aminopropiononitrile  (cytoplasm)

3. Cysteine hydrogen-sulfide-lyase (adding HCN)
   Cyanide + Cysteine <-> H+ + Hydrogen sulfide + 3-Cyano-L-alanine  (cytoplasm)
   Genes: LOC103648849 [GRMZM2G400655] and GRMZM2G076398 and GRMZM2G452669 and LOC100191764 [GRMZM2G053554]

4. 3-Cyano-L-alanine aminohydrolase
   2 H2O + 3-Cyano-L-alanine <-> NH3 + L-Aspartate  (cytoplasm)
   Genes: (LOC100501810 [GRMZM2G062151] or AC209987.4_FG002 [AC209987_DOT_4_FG002] or LOC103635008 [GRMZM2G075161] or LOC100194166 [GRMZM2G159353] or LOC100194166 [GRMZM2G159353] or LOC103636404 [GRMZM2G470442] or LOC103635008 [GRMZM2G075161] or LOC100384722 [GRMZM2G143235] or LOC100194166 [GRMZM2G159353] or LOC100194166 [GRMZM2G159353] or LOC100194166 [GRMZM2G159353] or LOC100194166 [GRMZM2G159353] or LOC100194166 [GRMZM2G159353] or LOC100194166 [GRMZM2G159353] or LOC100194166 [GRMZM2G159353] or LOC100194166 [GRMZM2G159353] or LOC100194166 [GRMZM2G159353] or LOC100194166 [GRMZM2G159353] or LOC100194166 [GRMZM2G159353] or LOC100194166 [GRMZM2G159353] or LOC100194166 [GRMZM2G159353] or LOC100194166 [GRMZM2G159353] or LOC100194166 [GRMZM2G159353] or LOC100193331 [GRMZM2G103773] or LOC100194166 [GRMZM2G159353] or LOC100281654 [GRMZM2G140915] or LOC100194166 [GRMZM2G159353] or LOC100194166 [GRMZM2G159353] or LOC100194166 [GRMZM2G159353] or GRMZM2G058925 or LOC100280087 [GRMZM2G015542] or LOC103635008 [GRMZM2G075161] or LOC103638801 [GRMZM2G013956] or LOC103638801 [GRMZM2G013956] or LOC103632819 [GRMZM2G431288] or GRMZM2G013357 or GRMZM2G013357 or GRMZM2G013357 or GRMZM2G013357 or GRMZM2G013357 or GRMZM2G013357 or GRMZM2G013357 or GRMZM2G013357 or GRMZM2G013357 or LOC100193602 [GRMZM2G057086] or LOC100193602 [GRMZM2G057086] or LOC100272666 [GRMZM2G012391] or LOC100126887 [GRMZM2G167986] or LOC100501739 [GRMZM2G013082] or LOC103635008 [GRMZM2G075161] or LOC103635008 [GRMZM2G075161] or LOC100194166 [GRMZM2G159353] or LOC100194166 [GRMZM2G159353] or LOC100194166 [GRMZM2G159353] or LOC100194166 [GRMZM2G159353] or GRMZM2G013357 or LOC100193331 [GRMZM2G103773] or LOC103635008 [GRMZM2G075161] or LOC100273063 [GRMZM2G070109] or GRMZM2G013357 or LOC100194166 [GRMZM2G159353] or LOC100273463 [GRMZM2G350020]) or AC205536.3_FG003 [AC205536_DOT_3_FG003] or LOC100191305 [GRMZM2G004161] or LOC103646156 [GRMZM2G078373] or AC210173.4_FG005 [AC210173_DOT_4_FG005] or LOC100384722 [GRMZM2G143235] or LOC100193331 [GRMZM2G103773] or GRMZM2G012966

5. (5-Glutamyl)-peptide:amino-acid 5-glutamyltransferase
   L-Glutamate + 2 H+ + 3-Cyano-L-alanine -> H2O + gamma-Glutamyl-beta-cyanoalanine  (cytoplasm)

6. alpha-Aminopropiononitrile aminohydrolase
   2 H2O + alpha-Aminopropiononitrile -> NH3 + Alanine  (cytoplasm)
   Genes: AC155376.2_FG [AC155376_DOT_2_FG] and GRMZM2G476898

Genes: LOC100501810, AC209987.4_FG002, LOC103635008, LOC100194166, LOC103636404, LOC100384722, LOC100193331, LOC100281654, GRMZM2G058925, LOC100280087, LOC103638801, LOC103632819, GRMZM2G013357, LOC100193602, LOC100272666, LOC100126887, LOC100501739, LOC100273063, LOC100273463, AC205536.3_FG003, LOC100191305, LOC103646156, AC210173.4_FG005, GRMZM2G012966, LOC100274265, LOC103648849, GRMZM2G076398, GRMZM2G452669, LOC100191764, AC155376.2_FG, GRMZM2G476898

Subsystem: Cyanoamino acid metabolism